A lipid-related gene of Saccharomyces cerevisiae S288c (LIPID MAPS Proteome Database).

Function: Non-classical phosphatidylinositol (PtdIns) transfer protein (PITP), which exhibits PtdIns-binding/transfer activity in the absence of detectable PtdCho-binding/transfer activity. Activates SPO14/PLD1 (phospholipase D1) by stimulating phosphoinositide synthesis via the STT4 PtdIns 4-kinase. Modulates ArfGAP function through effects on SPO14 activity. Inhibits phosphatidylcholine degradation by PLB1 (phospholipase B1). May also regulate post-Golgi membrane-trafficking events and have a role resistance to oxidative stress. {ECO:0000269 PubMed:10679005, ECO:0000269 PubMed:10848624, ECO:0000269 PubMed:12435498, ECO:0000269 PubMed:12824182, ECO:0000269 PubMed:12869188, ECO:0000269 PubMed:16126894, ECO:0000269 PubMed:16262726}.
Similarity: Belongs to the PITP family. {ECO:0000305}.
Similarity: Contains 1 CRAL-TRIO domain. {ECO:0000255 PROSITE- ProRule:PRU00056}.
Subcellular Location: Cytoplasm. Endosome.
Subunit: Forms a complex with 2 TSA2 subunits. Binds phosphatidylinositol (PtdIns).
GO function: phosphatidylinositol transporter activity (IDA)
GO process: Golgi to plasma membrane protein transport (IGI); Golgi to plasma membrane transport (IGI); negative regulation of fatty acid biosynthetic process (IDA); negative regulation of phosphatidylglycerol biosynthetic process (IGI); phosphatidylinositol metabolic process (IGI); phospholipid catabolic process (IEA); phospholipid transport (IDA); positive regulation of phosphatidylcholine biosynthetic process (IGI)
GO component: cytosol (IDA); endosome (IDA); lipid particle (IDA)
Domains: CRAL-TRIO domain; CRAL/TRIO, N-terminal domain

This is CSR1, Csr1p (Saccharomyces cerevisiae S288c).